Summary model for regulation of MurZ and MurA enzymatic activities by StkP-mediated phosphorylation in S. pneumoniae D39
Negative regulation of MurZ and MurA underlies the essentiality of GpsB- and StkP-mediated protein phosphorylation in Streptococcus pneumoniae D39. Ho-Ching Tiffany Tsui, et al. Mol Microbiol. ;120(3):351-383. PMC10530524, F12

GpsB(Spn) and possibly other ligands, such as Lipid II, stimulate the phosphorylation of a negative regulator of MurZ(Spn) and MurA(Spn) enzymatic activity, but not their cellular amounts, in the first committed step of Lipid II synthesis for PG synthesis. By genetic criteria presented here, the negative regulator is unphosphorylated IreB(Spn). Phosphorylated IreB(Spn)~P does not bind to MurZ(Spn) or MurA(Spn), resulting in full enzymatic activity in pneumococcal cells growing exponentially in rich media. The absence of GpsB(Spn) significantly reduces phosphorylation of IreB(Spn) leading to inhibition of MurZ(Spn) and MurA(Spn) enzymatic activities and no growth. This inhibition can be relieved by inactivation of the cognate PhpP protein phosphatase, which allows residual phosphorylation to IreB(Spn)~P. The absence of the StkP protein kinase and the need for protein phosphorylation in pneumococcal cells growing exponentially in rich media can be suppressed by inactivation or absence of the IreB(Spn) negative regulator, by amino-acid changes in a regulatory domain of MurZ(Spn), which is enzymatically predominant over MurA(Spn), or by overexpression of murZ(Spn) or murA(Spn) in spontaneous chromosomal duplications. Moderate MurZ(Spn) overproduction sufficient to suppress the absence of StkP also occurs in the absence of the KhpAB RNA-binding protein, which also negatively regulates FtsA amount. This pathway provides a positive feedback loop, such that cells growing rapidly in rich media produce Lipid II, which may activate StkP(Spn) to fully phosphorylate IreB(Spn) and maximize MurZ(Spn) and MurA(Spn) enzymatic activities for the production of even more Lipid II for PG synthesis. Evidence for the direct interaction between unphosphorylated IreB(Spn) and MurZ(Spn) will be presented elsewhere (Merrin Joseph, unpublished result). Structures predicted by AlphaFold v2.0 also suggest that MurZ(Spn) and MurA(Spn) enzymatic activity is subject to negative pathway feedback inhibition by binding of UDP-MurNAc (UDP-N-acetylmuramic acid) near the catalytic sites of the enzymes (, ). See text for additional details.
